L-leucine biosynthesis in Blastobotrys adeninivorans (Yeast) (Arxula adeninivorans)

Class: Amino-acid biosynthesis

Sub-pathway: L-leucine from 3-methyl-2-oxobutanoate
Step 3 of 4: 3-isopropylmalate dehydrogenase, gene LEU2, UniProt Q8NKB8, EC 1.1.1.85
  (2R,3S)-3-isopropylmalate + NAD(+) = 4-methyl-2-oxopentanoate + CO2 + NADH [RHEA:32271]
  Cofactors: Mg(2+), Mn(2+)
  Location: Cytoplasm
  Function: Catalyzes the oxidation of 3-carboxy-2-hydroxy-4-methylpentanoate (3-isopropylmalate) to 3-carboxy-4-methyl-2-oxopentanoate. The product decarboxylates to 4-methyl-2 oxopentanoate.
